CBS domain-containing membrane protein
KEGG ortholog K07168

[Functional classification]
  KEGG Orthology (KO) > Not Included in Pathway or Brite > Unclassified: signaling and cellular processes > Signaling proteins

[Genes in model organisms]
  Pseudomonas aeruginosa PAO1: PA1854

[Cross-references]
  COG: COG3448
